Glycerol degradation via glycerol kinase pathway in Mesorhizobium japonicum (strain LMG 29417 / CECT 9101 / MAFF 303099) (Mesorhizobium loti (strain MAFF 303099))

Class: Polyol metabolism

Sub-pathway: sn-glycerol 3-phosphate from glycerol
Step 1 of 1: Glycerol kinase, gene glpK (mll0700), UniProt Q98M73, EC 2.7.1.30
  glycerol + ATP = sn-glycerol 3-phosphate + ADP + H(+) [RHEA:21644]
  Regulation: Inhibited by fructose 1,6-bisphosphate (FBP).
  Evidence for the pathway: by sequence model
